Possible Homo sapiens genes, matched automatically to the figure's text: LRP5, JAG1, EGFR, PTEN, CTNNB1, SRC, MTOR, STAT3, OR5B21, RNF126, GBP5, CDK4, CDK6

Caption: Integrated signaling network governing BCBM. BCBM is driven by a coordinated signaling network integrating RTKs activation, intracellular signaling cascades, and transcriptional programs that promote invasion, immune evasion, and metastatic colonization. Upstream membrane receptors, including EGFR, HER2, HER3, HER4, integrins, VEGFR2, and components of the Wnt and Notch pathways, initiate signaling events that activate downstream pathways. Canonical Wnt signaling stabilizes β-catenin to drive transcription of metastasis-associated genes, whereas RTKs activation stimulates the PI3K-AKT–mTOR pathway, which is negatively regulated by PTEN and promotes tumor cell survival and immune modulation. ERBB signaling further amplifies proliferative and survival pathways. SRC functions as a central signaling hub linking RTKs and integrins to cytoskeletal remodeling, invasion, and vascular permeability. Downstream activation of JAK-STAT3 and NF-κB signaling drives transcriptional programs associated with inflammation, immune suppression, and metastatic progression. Additional regulators including OR5B21, RNF126, and GBP5 further enhance NF-κB activity. In parallel, dysregulation of the cyclin D-CDK4/6-RB-E2F axis promotes cell-cycle progression and proliferative expansion of metastatic cells
Paper: Breast cancer brain metastasis: from molecular insights to therapeutic innovation. Xiaoxi Han, et al. Front Immunol. 2026 Mar 27;17(NA). PMC13066322, F4
Pathway figure: Integrated signaling network governing BCBM
